MNXR138628: Monoacylglycerol acyltransferase

Reaction: Diglyceride + CoA = Monoacylglycerol 2 + Rtotalcoa c
Not balanced or not checked.
Compounds:
- Diglyceride (MNXM162267; biggM:dag_cho)
- CoA (MNXM727276; chebi:57287), C21H32N7O16P3S, charge -4, SMILES CC(C)(COP(=O)([O-])OP(=O)([O-])OC[C@H]1O[C@@H](N2C=NC3=C2N=CN=C3N)[C@H](O)[C@@H]1OP(=O)([O-])[O-])[C@@H](O)C(=O)NCCC(=O)NCCS
- Monoacylglycerol 2 (MNXM162766; biggM:mag_cho)
- Rtotalcoa c (MNXM4801; biggM:Rtotalcoa), C22H31N7O17P3S*, charge -4, SMILES [*]C(=O)SCCNC(=O)CCNC(=O)[C@H](O)C(C)(C)COP(=O)([O-])OP(=O)([O-])OC[C@H]1O[C@@H](N2C=NC3=C2N=CN=C3N)[C@H](O)[C@@H]1OP(=O)([O-])[O-]

The same reaction in each source database:
- BiGG MOGAT_cho (Monoacylglycerol acyltransferase): Coenzyme A + Diglyceride = Rtotalcoa c + Monoacylglycerol 2
